Organism: Homo sapiens
Category: Metabolite Pathway / Drug Action

Compounds and other labels in the diagram
Finasteride

Pathway: Finasteride Drug Metabolism Action Pathway (SMP0143634)